nkd2a (ZFIN:ZDB-GENE-071130-1)
Organism: Danio rerio
Type: Gene Ontology causal activity model

Annotated activities:
- nkd2a acts causally upstream of or within Spemann organizer formation [mutant phenotype: PMID 17689523]
- nkd2a acts causally upstream of or within Wnt signaling pathway [genetic interaction: PMID 17689523]
- nkd2a acts causally upstream of or within Kupffer's vesicle development [mutant phenotype: PMID 20858476]
- nkd2a acts causally upstream of or within negative regulation of canonical Wnt signaling pathway [genetic interaction: PMID 20177058]